EC 3.5.1.83: N-acyl-D-aspartate deacylase

Reaction catalysed:
- an N-acyl-D-aspartate + H2O = D-aspartate + a carboxylate
Other names: N-acyl-D-aspartate amidohydrolase
Class: Hydrolases (EC 3.-.-.-) > Acting on carbon-nitrogen bonds, other than peptide bonds (EC 3.5.-.-) > In linear amides (EC 3.5.1.-)
Rhea reactions: an N-acyl-D-aspartate + H2O = D-aspartate + a carboxylate (RHEA:18285)
Cofactors recorded on its proteins: Zn(2+) (1)

Swiss-Prot proteins (1 in 1 organisms):
- Alcaligenes xylosoxydans xylosoxydans (Achromobacter xylosoxidans): P94212
